# The Transmembrane 4 L6 (TM4L6) Family (TC 8.A.75)

Transporter Classification Database family. Class 8: Accessory Factors Involved in Transport; subclass 8.A: Auxiliary transport proteins.

The human TransMembrane 4 L6 (TM4L6) protein (8.A.75.1.1) interacts directly with the thiamin uptake porter, hTHTR-2 (2.A.48.1.4). These two proteins display overlap in intracellular vesicles and at the cell membrane. Co-expression of hTHTR-2 with TM4SF4 led to a significant induction in thiamine uptake, while silencing of TM4SF4 with gene-specific siRNA led to a significant decrease in thiamine uptake. Thus, TM4SF4 behaves like an activator of hTHTR-2 (Subramanian et al. 2014).The L6 domain tetarspanin TM4SF4 also regluates endocine pancreas differentiation and directed cell migration (Anderson et al. 2011). It is overexpressed in hepatic cancers and plays a role in promotion of cancer cell proliferation (Li et al. 2012). This family is the PF05805 family of Pfam with domain L6_membrane. TM4SF20 (8.A.27.1.4) is a 4 TMS protein that inhibits regulated intramembrane proteolysis of CREB3L1, inhibiting its activation and the induction of collagen synthesis (Chen et al. 2014; Chen et al. 2016). Ceramide alters (inverts) the TM4SF20 membrane topology (Chen et al. 2016) and reverses the direction through which transmembrane helices are translocated into the endoplasmic reticulum membrane during translation of TM4SF20.